dichlone
Mus musculus, Comparative Toxicogenomics Database, MeSH C007332

Effects on cell and tissue processes:
- dichlone results in decreased succinate dehydrogenase activity, in Liver (PMID 10561079)
